EC 5.1.1.23: UDP-N-acetyl-alpha-D-muramoyl-L-alanyl-L-glutamate epimerase

Reaction catalysed:
- UDP-N-acetyl-alpha-D-muramoyl-L-alanyl-L-glutamate + ATP + H2O = UDP-N-acetyl-alpha-D-muramoyl-L-alanyl-D-glutamate + AMP + diphosphate + H(+)
Other names: UDP-MurNAc-L-Ala-L-Glu epimerase
Comments:
- The enzyme, characterized from the bacterium Xanthomonas oryzae, catalyzes epimerization of the terminal L-glutamate in UDP-N-acetyl-alpha-D-muramoyl-L-alanyl-L-glutamate.
- The reaction proceeds only in one direction and involves an adenylated intermediate.
- The combined activity of this enzyme and EC 6.3.2.53 provides an alternative route for incorporating D-glutamate into peptidoglycan, replacing the more common combination of EC 5.1.1.3 and EC 6.3.2.9.
Class: Isomerases (EC 5.-.-.-) > Racemases and epimerases (EC 5.1.-.-) > Acting on amino acids and derivatives (EC 5.1.1.-)
Rhea reactions: UDP-N-acetyl-alpha-D-muramoyl-L-alanyl-L-glutamate + ATP + H2O = UDP-N-acetyl-alpha-D-muramoyl-L-alanyl-D-glutamate + AMP + diphosphate + H(+) (RHEA:58812)
Pathways recorded on its proteins:
- Cell wall biogenesis; peptidoglycan biosynthesis (3)

Swiss-Prot proteins (3 in 3 organisms):
- Micromonospora sp. (strain ATCC 39149 / NRRL 15099 / SCC 1413): murL (C4RJF8)
- Salinispora tropica (strain ATCC BAA-916 / DSM 44818 / JCM 13857 / NBRC 105044 / CNB-440): murL (A4X982)
- Xanthomonas oryzae pv. oryzae (strain MAFF 311018): murL (P0DQD8)
